phospholipid-hydroperoxide glutathione peroxidase
Rhea reaction RHEA:19057

Enzyme classification: EC 1.11.1.12, phospholipid-hydroperoxide glutathione peroxidase
Equation: a hydroperoxy polyunsaturated fatty acid + 2 glutathione = a hydroxy polyunsaturated fatty acid + glutathione disulfide + H2O
Left side:
- a hydroperoxy polyunsaturated fatty acid [hydroperoxy polyunsaturated fatty acid anion]: CHEBI:134019; formula CHO4R, charge -1; SMILES O=C([O-])[1*]OO
- 2 x glutathione [glutathionate(1−)]: CHEBI:57925; formula C10H16N3O6S, charge -1; SMILES [NH3+][C@@H](CCC(=O)N[C@@H](CS)C(=O)NCC(=O)[O-])C(=O)[O-]
Right side:
- a hydroxy polyunsaturated fatty acid [hydroxy polyunsaturated fatty acid anion]: CHEBI:131871; formula CHO3R, charge -1; SMILES O=C([O-])[1*]O
- glutathione disulfide [glutathione disulfide(2−)]: CHEBI:58297; formula C20H30N6O12S2, charge -2; SMILES [NH3+][C@@H](CCC(=O)N[C@@H](CSSC[C@H](NC(=O)CC[C@H]([NH3+])C(=O)[O-])C(=O)NCC(=O)[O-])C(=O)NCC(=O)[O-])C(=O)[O-]
- H2O [water]: CHEBI:15377; formula H2O, charge 0; SMILES O
Reaction SMILES (left to right): O=C([O-])[1*]OO.[NH3+][C@@H](CCC(=O)N[C@@H](CS)C(=O)NCC(=O)[O-])C(=O)[O-].[NH3+][C@@H](CCC(=O)N[C@@H](CS)C(=O)NCC(=O)[O-])C(=O)[O-]>>O=C([O-])[1*]O.[NH3+][C@@H](CCC(=O)N[C@@H](CSSC[C@H](NC(=O)CC[C@H]([NH3+])C(=O)[O-])C(=O)NCC(=O)[O-])C(=O)NCC(=O)[O-])C(=O)[O-].[H]O[H]
Status: approved, chemically balanced.
Gene Ontology function: GO:0047066 phospholipid-hydroperoxide glutathione peroxidase activity
Cross-references: MetaCyc 1.11.1.12-RXN; KEGG R03167
Specific form of: a hydroperoxide + 2 glutathione = an alcohol + glutathione disulfide + H2O (RHEA:62632)
General form of 12 reaction(s):
- (5S)-hydroperoxy-(6E,8Z,11Z,14Z)-eicosatetraenoate + 2 glutathione = (5S)-hydroxy-(6E,8Z,11Z,14Z)-eicosatetraenoate + glutathione disulfide + H2O (RHEA:48620)
- (13S)-hydroperoxy-(9Z,11E)-octadecadienoate + 2 glutathione = (13S)-hydroxy-(9Z,11E)-octadecadienoate + glutathione disulfide + H2O (RHEA:48888)
- (12S)-hydroperoxy-(5Z,8Z,10E,14Z)-eicosatetraenoate + 2 glutathione = (12S)-hydroxy-(5Z,8Z,10E,14Z)-eicosatetraenoate + glutathione disulfide + H2O (RHEA:50708)
- (5S)-hydroperoxy-(6E,8Z)-octadecadienoate + 2 glutathione = (5S)-hydroxy-(6E,8Z)-octadecadienoate + glutathione disulfide + H2O (RHEA:75835)
- (9S)-hydroperoxy-(10E,12Z)-octadecadienoate + 2 glutathione = (9S)-hydroxy-(10E,12Z)-octadecadienoate + glutathione disulfide + H2O (RHEA:76687)
- (12R)-hydroperoxy-(5Z,8Z,10E,14Z)-eicosatetraenoate + 2 glutathione = (12R)-hydroxy-(5Z,8Z,10E,14Z)-eicosatetraenoate + glutathione disulfide + H2O (RHEA:76691)
- (15S)-hydroperoxy-(5Z,8Z,11Z,13E)-eicosatetraenoate + 2 glutathione = (15S)-hydroxy-(5Z,8Z,11Z,13E)-eicosatetraenoate + glutathione disulfide + H2O (RHEA:76695)
- (5S)-hydroperoxy-(6E,8Z,11Z,14Z,17Z)-eicosapentaenoate + 2 glutathione = (5S)-hydroxy-(6E,8Z,11Z,14Z,17Z)-eicosapentaenoate + glutathione disulfide + H2O (RHEA:76699)
- (12S)-hydroperoxy-(5Z,8Z,10E,14Z,17Z)-eicosapentaenoate + 2 glutathione = (12S)-hydroxy-(5Z,8Z,10E,14Z,17Z)-eicosapentaenoate + glutathione disulfide + H2O (RHEA:76703)
- (15S)-hydroperoxy-(5Z,8Z,11Z,13E,17Z)-eicosapentaenoate + 2 glutathione = (15S)-hydroxy-(5Z,8Z,11Z,13E,17Z)-eicosapentaenoate + glutathione disulfide + H2O (RHEA:76707)
- (15S)-hydroperoxy-(11Z,13E)-eicosadienoate + 2 glutathione = (15S)-hydroxy-(11Z,13E)-eicosadienoate + glutathione disulfide + H2O (RHEA:76711)
- (17S)-hydroperoxy-(4Z,7Z,10Z,13Z,15E,19Z)-docosahexaenoate + 2 glutathione = (17S)-hydroxy-(4Z,7Z,10Z,13Z,15E,19Z)-docosahexaenoate + glutathione disulfide + H2O (RHEA:76715)

Enzymes curated in Swiss-Prot (54 proteins, 26 organisms):
- Homo sapiens (Human): GPX1, Glutathione peroxidase 1 (P07203; physiological direction left-to-right; experimental; PMID:11115402, PMID:36608588); GSTA1, Glutathione S-transferase A1 (P08263; physiological direction left-to-right; experimental; PMID:10395737, PMID:16624487); GSTA2, Glutathione S-transferase A2 (P09210; physiological direction left-to-right; experimental; PMID:10395737); GPX2, Glutathione peroxidase 2 (P18283; physiological direction left-to-right; experimental; PMID:36608588); GPX4, Phospholipid hydroperoxide glutathione peroxidase GPX4 (P36969; physiological direction left-to-right; experimental; PMID:11115402, PMID:36608588)
- Mus musculus (Mouse): Gpx4, Phospholipid hydroperoxide glutathione peroxidase GPX4 (O70325; physiological direction left-to-right; experimental; PMID:29290465); Gsta2, Glutathione S-transferase A2 (P10648; physiological direction left-to-right; by similarity); Gpx1, Glutathione peroxidase 1 (P11352; physiological direction left-to-right; experimental; PMID:36608588, PMID:9195979); Gsta1, Glutathione S-transferase A1 (P13745; physiological direction left-to-right; by similarity); Gpx2, Glutathione peroxidase 2 (Q9JHC0; physiological direction left-to-right; by similarity)
- Rattus norvegicus (Rat): Gsta1, Glutathione S-transferase alpha-1 (P00502; physiological direction left-to-right; by similarity); Gpx1, Glutathione peroxidase 1 (P04041; physiological direction left-to-right; by similarity); Gsta2, Glutathione S-transferase alpha-2 (P04903; physiological direction left-to-right; by similarity); Gpx4, Phospholipid hydroperoxide glutathione peroxidase (P36970; physiological direction left-to-right; experimental; PMID:1556123); Gpx2, Glutathione peroxidase 2 (P83645; physiological direction left-to-right; by similarity)
- Sus scrofa (Pig): GPX4, Phospholipid hydroperoxide glutathione peroxidase (P36968; physiological direction left-to-right; experimental; PMID:2386798, PMID:3978121, PMID:8135530, PMID:8617728); Glutathione S-transferase alpha M14 (P51781; physiological direction left-to-right; by similarity); GPX1, Glutathione peroxidase 1 (Q8MJ14; physiological direction left-to-right; by similarity)
- Antechinus stuartii (Brown marsupial mouse): Glutathione S-transferase (P80894; physiological direction left-to-right; by similarity)
- Arabidopsis thaliana (Mouse-ear cress): GPX6, Probable phospholipid hydroperoxide glutathione peroxidase 6, mitochondrial (O48646; by similarity); GPX1, Phospholipid hydroperoxide glutathione peroxidase 1, chloroplastic (P52032; by similarity)
- Bos taurus (Bovine): GSTA2, Glutathione S-transferase A2 (O18879; physiological direction left-to-right; by similarity); GPX1, Glutathione peroxidase 1 (P00435; physiological direction left-to-right; by similarity); GSTA1, Glutathione S-transferase A1 (Q28035; physiological direction left-to-right; by similarity); GPX4, Phospholipid hydroperoxide glutathione peroxidase (Q9N2J2; physiological direction left-to-right; by similarity)
- Callithrix jacchus (White-tufted-ear marmoset) (Simia Jacchus): GPX2, Glutathione peroxidase 2 (Q0EF98; physiological direction left-to-right; by similarity); GPX1, Glutathione peroxidase 1 (Q0EF99; physiological direction left-to-right; by similarity); GPX4, Phospholipid hydroperoxide glutathione peroxidase (Q32QL6; physiological direction left-to-right; by similarity)
- Cavia porcellus (Guinea pig): Glutathione S-transferase A (P81706; physiological direction left-to-right; by similarity)
- Citrus sinensis (Sweet orange) (Citrus aurantium var. sinensis): CSA, Probable phospholipid hydroperoxide glutathione peroxidase (Q06652; by similarity)
- Encephalitozoon cuniculi (strain GB-M1) (Microsporidian parasite): ECU02_0440, Probable phospholipid hydroperoxide glutathione peroxidase (Q8SSH7; by similarity)
- Gallus gallus (Chicken): Glutathione S-transferase (Q08392; physiological direction left-to-right; by similarity)
- Gossypium hirsutum (Upland cotton) (Gossypium mexicanum): Probable phospholipid hydroperoxide glutathione peroxidase (O49069; by similarity)
- Helianthus annuus (Common sunflower): GPXHA-2, Probable phospholipid hydroperoxide glutathione peroxidase (O23968; by similarity)
- Hylobates lar (Lar gibbon) (White-handed gibbon): GPX4, Phospholipid hydroperoxide glutathione peroxidase (Q4AEH1; physiological direction left-to-right; by similarity); GPX2, Glutathione peroxidase 2 (Q4AEH9; physiological direction left-to-right; by similarity)
- Macaca fuscata fuscata (Japanese macaque): GPX4, Phospholipid hydroperoxide glutathione peroxidase (Q4AEH0; physiological direction left-to-right; by similarity); GPX2, Glutathione peroxidase 2 (Q4AEH8; physiological direction left-to-right; by similarity); GPX1, Glutathione peroxidase 1 (Q865R2; physiological direction left-to-right; by similarity)
- Mesembryanthemum crystallinum (Common ice plant) (Cryophytum crystallinum): GPXMC1, Probable phospholipid hydroperoxide glutathione peroxidase (Q9LEF0; by similarity)
- Nicotiana sylvestris (Wood tobacco) (South American tobacco): Probable phospholipid hydroperoxide glutathione peroxidase (P30708; by similarity)
- Nicotiana tabacum (Common tobacco): Probable phospholipid hydroperoxide glutathione peroxidase (Q9FXS3; by similarity)
- Oryctolagus cuniculus (Rabbit): GPX1, Glutathione peroxidase 1 (P11909; physiological direction left-to-right; by similarity); Glutathione S-transferase alpha I (Q08863; physiological direction left-to-right; by similarity)
- Pan troglodytes (Chimpanzee): GPX1, Glutathione peroxidase 1 (Q0EFA0; physiological direction left-to-right; by similarity)
- Pisum sativum (Garden pea) (Lathyrus oleraceus): Phospholipid hydroperoxide glutathione peroxidase, chloroplastic (O24296; by similarity)
- Pongo pygmaeus (Bornean orangutan): GPX4, Phospholipid hydroperoxide glutathione peroxidase (Q4AEH2; physiological direction left-to-right; by similarity); GPX2, Glutathione peroxidase 2 (Q4AEI0; physiological direction left-to-right; by similarity); GPX1, Glutathione peroxidase 1 (Q4AEI3; physiological direction left-to-right; by similarity)
- Sapajus apella (Brown-capped capuchin) (Cebus apella): GPX4, Phospholipid hydroperoxide glutathione peroxidase (Q4AEG9; physiological direction left-to-right; by similarity); GPX2, Glutathione peroxidase 2 (Q4AEH7; physiological direction left-to-right; by similarity); GPX1, Glutathione peroxidase 1 (Q4AEI1; physiological direction left-to-right; by similarity)
- Solanum lycopersicum (Tomato) (Lycopersicon esculentum): GPXle-1, Probable phospholipid hydroperoxide glutathione peroxidase (O24031; by similarity)
- Spinacia oleracea (Spinach): Probable phospholipid hydroperoxide glutathione peroxidase (O23814; by similarity)

Literature: PMID:8617728, PMID:3978121, PMID:1556123
